Aminohippuric Acids
Mus musculus, Comparative Toxicogenomics Database, MeSH D000618

Effects on cell and tissue processes:
- [2-chloroethyl ethyl sulfide affects metabolic process] which results in decreased abundance of Aminohippuric Acids, in Plasma (PMID 34534560)
